D-Alanine metabolism in Escherichia coli
Subsystem of Kim2021 - Development of a Genome-Scale Metabolic Model and Phenome Analysis of the Probiotic Escherichia coli Strain Nissle 1917 (BioModels BIOMD0000001062), a genome-scale metabolic model of Escherichia coli. It holds 2 reactions and 4 genes.
The model assigns no subsystems; reactions are grouped by the KEGG pathway of their KEGG reaction, so a group may be only a fragment of its pathway.

- L-Alanine ⇌ D-Alanine in the cytosol. Alanine racemase (EC 5.1.1.1), encoded by dadX [ECOLIN_RS07190] or alr [ECOLIN_RS23405]. Rhea 20252, 20251; KEGG R00401; MetaNetX MNXR95693.
- 2 D-Alanine + ATP ⇌ ADP + D-Alanyl-D-alanine + H+ + Phosphate in the cytosol. D-alanine-D-alanine ligase (reversible) (EC 6.3.2.4), encoded by ddlA [ECOLIN_RS02320] or ddlB [ECOLIN_RS00490]. Rhea 11226, 11224; KEGG R01150; MetaNetX MNXR95678.

Genes: dadX, alr, ddlA, ddlB